Carboxypeptidase M
Class: enzyme
Family: M14: Carboxypeptidase A
Genes: human CPM; mouse Cpm; rat Cpm

Ligands:
- compound 3 [PMID: 14640538] (inhibitor, inhibition; pIC50 7.9; human; PMID 14640538)